# LexA regulon

Organism: Teredinibacter turnerae T7901
Source: RegPrecise 3
Regulator type: Transcription factor
Regulation mode: repressor
Size: 10 genes in 8 operons
Method: comparative genomics reconstruction; positions are relative to the first gene's start codon

Regulated operons:
Operon recA
  Site: CACTGTTTACACGTACAGTA at -242 (score 5.3)
  recA (TERTU_2823): Recombinase A
Operon lexA-sulA
  Site: TACTGTATAAACAAACAGAT at -75 (score 6.1)
  lexA (TERTU_1938): SOS-response repressor and protease LexA (EC 3.4.21.88)
  sulA (TERTU_1937): Cell division inhibitor sulA
Operon dinB
  Site: AACTGTATAATAATACAGTA at -68 (score 6)
  dinB (TERTU_0718): DNA polymerase IV (EC 2.7.7.7)
Operon dnaE2
  Site: AACTGTATATTTAAACAGCA at -30 (score 5.9)
  dnaE2 (TERTU_2929): DNA polymerase III alpha subunit (EC 2.7.7.7)
Operon imuA-imuB
  Site: TACTGTATATTAATACAGTT at -37 (score 6.2)
  imuA (TERTU_2925): Predicted RecA/RadA recombinase
  imuB (TERTU_2926): DNA polymerase-like protein PA0670
Operon recN
  Site: TACTGTATAAATAGCCAATA at -65 (score 5.6)
  recN (TERTU_3298): DNA repair protein RecN
Operon yebG
  Site: TACTGTACAAACAAACAGTA at -88 (score 6)
  yebG (TERTU_0430): SOS regulon DNA damage-inducible protein
Operon intIA
  Site: TACTGTATGTACAAACAGTT at -32 (score 5.9)
  intIA (TERTU_1758): Integron integrase IntI4

Biological process: SOS response
Effector: DNA damage
Regulator family: LexA
Regulator locus tag: TERTU_1938
Regulog: LexA - Oceanospirillales/Alteromonadales
